Pathway figure: Regulation of immunometabolism in macrophages infected with Mtb
Paper: AMPK-Targeted Effector Networks in Mycobacterial Infection. Eun-Kyeong Jo, et al. Front Microbiol. 2019;10:520. PMC6429987, FIGURE 4
Candidate Homo sapiens genes, from OCR of the figure and alias matching: HIF1A, PRKAG2, PRKAA1, ESRRA, NCAPG2, MTOR, PRKAB1, PRKAG3, PRKAA2, PRKAG1, PRKAB2, PPARGC1A

Caption: Regulation of immunometabolism in macrophages infected with Mtb. In early phase of Mtb infection, mTOR kinase activation leads to the immunometabolic shift to M1 macrophages that generate pro-inflammatory cytokine by activation of NF-κB and HIF1α signaling. M1-like macrophages increase glycolysis and inflammation through HIF1α and NF-κB signaling pathways. In later phase of infection, M2-like macrophages increase mitochondrial oxidative phosphorylation through AMPK activation. AMPK pathway enhances PGC1α and ERRα activity that is required for autophagy activation through transcriptional and translational regulation. Although the mTOR-HIF1α pathway is essential for initial control of Mtb growth, excessive induction of inflammation seems to be harmful to the host. Similarly, the prolonged activation of AMPK signaling to drive M2-like macrophages may result in the immunosuppression that is detrimental to eradicate intracellular mycobacteria.
